Ever Expanding Role of HIF in Tumour and Stromal Biology
PMC4898054
